Reaction: O2 + Sinapoylcholine <-> 2 H2O + Oxidized donor (SABIO-RK)

Bacillus altitudinis: laccase (EC 1.10.3.2), A0A193DSS0. Source: Hydrogen Peroxide-Resistant CotA and YjqC of Bacillus altitudinis Spores Are a Promising Biocatalyst for Catalyzing Reduction of Sinapic Acid and Sinapine in Rapeseed Meal (PMID 27362423).
  - Sinapoylcholine + O2 => H2O + Oxidized donor; tissue spore; cofactor Cu2+; rate law Michaelis-Menten; pH 6.5, 65 °C; Km(Sinapoylcholine) 0.000163 M, kcat/Km(Sinapoylcholine) 6.9e+04 M^-1 s^-1, concentration(Sinapoylcholine) 3.4e-05 to 0.00017 M, kcat 11.3 s^-1, Vmax 0.0001923 mol s^-1 g^-1
  - O2 + Sinapoylcholine => H2O + Oxidized donor; tissue spore; cofactor Cu2+; rate law Michaelis-Menten; pH 7, 75 °C; Km(Sinapoylcholine) 0.001077 M, Vmax/Km(Sinapoylcholine) 0.0007333 l s^-1, Vmax 7.933e-07 mol/s, concentration(Sinapoylcholine) 3.4e-05 to 0.00017 M
  - Sinapoylcholine + O2 => Oxidized donor + H2O; tissue spore; inhibited by H2O2; cofactor Cu2+
  - Sinapoylcholine + O2 => H2O + Oxidized donor; tissue spore; inhibited by H2O2; cofactor Cu2+